Regulon: SahR regulon
Organism: Desulfovibrio desulfuricans subsp. desulfuricans str. ATCC 27774
Source: RegPrecise 3
Regulator type: Transcription factor
Regulation mode: repressor
Size: 5 genes in 3 operons
Method: comparative genomics reconstruction; positions are relative to the first gene's start codon
Biological process: Methionine metabolism
Effector: S-adenosylhomocysteine
Regulator family: ArsR
Regulator locus tag: Ddes_0040
Regulog: SahR - Desulfovibrionales

Regulated operons:
Operon metF
  Site: ATATCAATTTATCTTGATAT at -80 (score 6.5)
  metF (Ddes_2008): 5,10-methylenetetrahydrofolate reductase (EC 1.5.1.20)
Operon panC-metK
  Sites: ATATCACAATACCTTGATAT at -18 (score 5.8); ATACCTTGATATGCAGATAT at -10 (score 4.2)
  panC (Ddes_2286): Pantoate--beta-alanine ligase (EC 6.3.2.1)
  metK (Ddes_2287): S-adenosylmethionine synthetase (EC 2.5.1.6)
Operon sahR-ahcY
  Sites: ATATGCGGATAACTTGATAC at -57 (score 5.4); GTATCAGCATAAATTGATTT at -35 (score 5)
  sahR (Ddes_0040): Predicted regulator of methionine metabolism, ArsR family
  ahcY (Ddes_0039): Adenosylhomocysteinase (EC 3.3.1.1)
